Citrate cycle (TCA cycle) in Natronomonas pharaonis
Subsystem of OptFlux repository model iOG654, a genome-scale metabolic model of Natronomonas pharaonis. It holds 10 reactions.
The model file names no subsystems; reactions are grouped by the subsystem or pathway that their identifiers have in BiGG, VMH, KEGG or MetaCyc, so a group may be only a fragment of its pathway.

1. Isocitrate:NADP+ oxidoreductase (decarboxylating) (R01899)
   Isocitrate + NADP+ <=> Oxalosuccinate + NADPH + H+  (intracellular)

2. Oxalosuccinate:NADP+ oxidoreductase (decarboxylating) (R00268)
   Oxalosuccinate + H+ <=> 2-Oxoglutarate + CO2  (intracellular)

3. 1.2.7.3 (R01197)
   Oxidized ferredoxin + 2-Oxoglutarate + CoA <=> Reduced ferredoxin + Succinyl-CoA + CO2  (intracellular)

4. Succinate:CoA ligase (ADP-forming) (R00405)
   ATP + Succinate + CoA <=> ADP + Orthophosphate + Succinyl-CoA  (intracellular)

5. Pyruvate:carbon-dioxide ligase (ADP-forming) (R00344)
   ATP + Pyruvate + HCO3- => ADP + Orthophosphate + Oxaloacetate + H+  (intracellular)

6. Citrate oxaloacetate-lyase ((pro-3S)-CH2COO- -> acetyl-CoA) (R00351)
   Acetyl-CoA + H2O + Oxaloacetate => Citrate + CoA + H+  (intracellular)

7. Citrate hydro-lyase (R01325)
   Citrate <=> cis-Aconitate + H2O  (intracellular)

8. Isocitrate hydro-lyase (R01900)
   Isocitrate <=> cis-Aconitate + H2O  (intracellular)

9. (S)-Malate:NADP+ oxidoreductase (R00342)
   (S)-Malate + NAD+ <=> Oxaloacetate + NADH + H+  (intracellular)

10. (S)-Malate hydro-lyase (R01082)
   Fumarate + H2O <=> (S)-Malate  (intracellular)